Tecta (MGI:MGI:109575)
Organism: Mus musculus
Type: Gene Ontology causal activity model

Annotated activities:
- Tecta has extracellular matrix structural constituent [author statement supported by traceable reference: PMID 11972037]
- Tecta acts causally upstream of or within auditory receptor cell stereocilium organization (occurs in cellular_component; occurs in cochlear outer hair cell) [genetic interaction: PMID 30801007]
- Tecta acts causally upstream of or within sensory perception of sound [author statement supported by traceable reference: PMID 11972037]
- Tecta has protein binding; input Ceacam16 [physical interaction: PMID 21368133]
Other statements:
- Tecta (located in extracellular matrix) [direct assay: PMID 9079715]